Candidate Homo sapiens genes, from OCR of the figure and alias matching: STAT3, JAK2, CSF2, REG3A, EGFR, TNFAIP3, NEAT1, FOXP3, TLR4, NKILA

Caption: A schematic illustration of the role of various noncoding-RNAs in modulating the JAK2/STAT3 and NF-κB signaling pathway as major regulators of T cell function. a) In JAK/STAT pathway, JAKs bind to the receptor, and upon multimerization, upregulation of JAK proteins is mediated via trans-phosphorylation. Consequently, JAKs have a significant part in STATs phosphorylation. After dimerization of STATs, they translocate to the nucleus, where they either activate or suppress several target genes. This cascade is remarkably involved in the control of immune responses. Dysregulation of JAK-STAT signaling is associated with different immune disorders (, ). Besides, REG3A, acts as a key molecule for overexpression of the JAK2/STAT3 pathway which effectively contributes to triggering inflammation (). b) The NF-kB canonical or classical signaling pathway is initiated from the cell surface receptor of pro-inflammatory cytokines and PAMPs containing TNFR, TLR and T/B cell receptor. The activation of IKK complex is triggered via binding of ligand molecules to transfer the signal across the cell surface. This complex generally comprises heterodimer of IKKα and IKKβ catalytic subunits and an IKKγ regulatory subunit. The released NF-kB dimers (most generally the p50–P65 dimer) could be translocated to the nucleus, and bind to DNA to trigger activation of the down-stream gene transcription (–). In addition, NF-κB signaling cascade could be regulated via TNFAIP3 through deubiquitinating TNFR1-RIP1, IL-1R/TLR4-TRAF6, and NOD2-RIP2 pathways (). Moreover, canonical NF-kB cascade could be activated by various members of the TNFRSF including GITR, TNFR2, 4-1BB, and DR3 but not OX40 in Treg cells and modulates induction of Foxp3, markers of Th2/Th17 response (). Mounting studies have revealed that multiple ncRNAs (lncRNAs and miRNAs) have an effective role in as major regulators of T cell function through regulating the JAK/STAT and NF-κB cascades. As an illustration, recent research has detected that downregulation of miR-128-3p could notably reduce the inflammation response of rheumatoid arthritis via attenuating the activity of NF-κB pathway and promote expression of TNFAIP3 (). Another study has figured out that reducing the expression of lncRNA NEAT1 could lead to suppression of Th17/CD4+ T cell differentiation via downregulating STAT3 expression in rheumatoid arthritis patients (). Furthermore, upregulation of DQ786243 could play a remarkable role in elevating the expression level of miR-146a through modulating Foxp3, and thereby suppressing the NF-κB signaling cascade in oral lichen planus disease (). Green arrows indicate upregulation of target genes modulated via ncRNAs (lncRNAs, and miRNAs), red arrows depict inhibition by these ncRNAs. All the information regarding the role of these ncRNAs in modulating T call differentiation can be seen in , .
Paper: Emerging Role of Non-Coding RNAs in Regulation of T-Lymphocyte Function. Mohammad Taheri, et al. Front Immunol. 2021;12:756042. PMC8599985, F2
Pathway figure: Emerging Role of Non-Coding RNAs in Regulation of T-Lymphocyte Function
